Steroid Metabolism in an unnamed organism
Subsystem of Thomas2014 - The effect of aspirin resistance on platelet metabolism (constraint-based modelling) (BioModels MODEL1401290000), a genome-scale metabolic model of an unnamed organism. It holds 2 reactions and 2 genes.

- Estrone cytosol + 3'-Phosphoadenylyl sulfate cytosol => H+ cytosol + Adenosine 3',5'-bisphosphate cytosol + Estrone 3-sulfate cytosol in the cytosol. Estrogen sulfotransferase (EC 2.8.2.4), encoded by 6817.
- H2O cytosol + Estrone 3-sulfate cytosol => H+ cytosol + Estrone cytosol + Sulfate cytosol in the cytosol. Steryl-sulfatase (EC 3.1.6.2), encoded by 412.

Genes: 6817, 412